# High-throughput cluster 209
Organism: Saccharomyces cerevisiae S288C
Source: YHTP2008, clusters from affinity purification and mass spectrometry

Subunits:
- GYL1
- GYP5

Related known complex: Gyl1p-Gyp5p complex